(6E,8Z,11Z,14Z,17Z)-5-oxoicosapentaenoic acid (Homo sapiens): relations recorded in Recon X
Pathway Commons derived these pairs by rule from the database's reactions. Any PMIDs belong to those reactions, and may not test the pair.

(6E,8Z,11Z,14Z,17Z)-5-oxoicosapentaenoic acid is produced from 5-HEPE [PMID 8847485, 19164464, 24736647].
(6E,8Z,11Z,14Z,17Z)-5-oxoicosapentaenoic acid is used to produce 5-HEPE [PMID 8847485].